Pathway figure: Possible biochemical linkages between 5-FU toxicity and damage to RNA and DNA
Paper: Linking uracil base excision repair and 5-fluorouracil toxicity in yeast. Lauren Seiple, et al. Nucleic Acids Res. 2006;34(1):140-151. PMC1326247, F1
Candidate Homo sapiens genes, from OCR of the figure and alias matching: POLE, DUT, UEVLD, UNG

Caption: Possible biochemical linkages between 5-FU toxicity and damage to RNA and DNA. (A) The 5-fluorouracil may interfere with nucleic acid structure and function through inhibition of TS and disruption of nucleotide pool balance or the direct incorporation of 5-fluoronucleotides into DNA and RNA. (B) Although it has been hypothesized that uracil BER plays an important role in mediating 5-FU toxicity, the lethal intermediate along this pathway remains to be identified. Possible intermediates moving clockwise around the cycle are the mutagenic 5-FU base itself, the abasic product of the Ung1 reaction, or various incised products derived from the intact abasic site (see text).
